# (R)-N-methylcoclaurine,[reduced NADPH---hemoprotein reductase]:oxygen oxidoreductase (C-O phenol-coupling)
KEGG reaction R05215

## Equation
2 (R)-N-Methylcoclaurine + [Reduced NADPH---hemoprotein reductase] + Oxygen <=> Guattegaumerine + [Oxidized NADPH---hemoprotein reductase] + 2 H2O

## Compounds
H2O (C00001, H2O)
Oxygen (C00007, O2)
[Reduced NADPH---hemoprotein reductase] (C03024)
[Oxidized NADPH---hemoprotein reductase] (C03161)
(R)-N-Methylcoclaurine (C05243, C18H21NO3)
Guattegaumerine (C06511, C36H40N2O6)

## Pathways
Isoquinoline alkaloid biosynthesis (map00950)

## Enzymes
1.14.21.4 Transferred to (EC 1.14.19.66)

## Orthologs
berbamunine synthase (CYP80A1, K13387)
